rsd
Escherichia coli K-12 MG1655, RegulonDB 14.5

Location: 4196332-4196808, reverse strand
Promoter sequences: the transcription start is the capital letter

Genes in order:
1. rsd (b3995): regulator of sigma D

Transcription units:
- rsd, from promoter rsdp1 (sigma38), start -146 from rsd, sequence gatcgaaatttgccgcttcgccatatggcaattctcccttcggcaaccataatttttgttCatggctgacgacccaccagc. Weak evidence.
- rsd, from promoter rsdp2 (sigma70), start -51 from rsd, sequence tcaattatacgatccatagctcttgcactacctttgcatcactggcatgtttaacatggtTtttacatttctcactgagca; activated by McbR, RcdA, SdiA, SlyA; repressed by ArcA-phosphorylated. Weak evidence.
